N(6)-methyladenosine in U6 snRNA + 2-oxoglutarate + O2 = adenosine in U6 snRNA + formaldehyde + succinate + CO2
Rhea reaction RHEA:57900

Participants:
- N(6)-methyladenosine in U6 snRNA: GENERIC:13574; reactive part N(6)-methyladenosine 5'-phosphate residue (CHEBI:74449)
- 2-oxoglutarate [2-oxoglutarate(2−)]: CHEBI:16810; formula C5H4O5, charge -2; SMILES O=C([O-])CCC(=O)C(=O)[O-]
- O2 [dioxygen]: CHEBI:15379; formula O2, charge 0; SMILES O=O
- adenosine in U6 snRNA: GENERIC:13573; reactive part AMP residue (CHEBI:74411)
- formaldehyde: CHEBI:16842; formula CH2O, charge 0; SMILES C=O
- succinate [succinate(2−)]: CHEBI:30031; formula C4H4O4, charge -2; SMILES O=C([O-])CCC(=O)[O-]
- CO2 [carbon dioxide]: CHEBI:16526; formula CO2, charge 0; SMILES O=C=O
Reaction SMILES (left to right): *O[C@H]1[C@@H](O)[C@H](N2C=NC3=C(NC)N=CN=C32)O[C@@H]1COP(*)(=O)[O-].O=C([O-])CCC(=O)C(=O)[O-].O=O>>*O[C@H]1[C@@H](O)[C@H](N2C=NC3=C2N=CN=C3N)O[C@@H]1COP(*)(=O)[O-].[H]C([H])=O.O=C([O-])CCC(=O)[O-].O=C=O
Status: approved, chemically balanced.

Enzymes curated in Swiss-Prot (6 proteins, 6 organisms):
- Homo sapiens (Human): FTO, Alpha-ketoglutarate-dependent dioxygenase FTO (Q9C0B1; experimental; PMID:30197295)
- Canis lupus familiaris (Dog) (Canis familiaris): FTO, Alpha-ketoglutarate-dependent dioxygenase FTO (F1PLN3; by similarity)
- Mus musculus (Mouse): Fto, Alpha-ketoglutarate-dependent dioxygenase FTO (Q8BGW1; by similarity)
- Pongo abelii (Sumatran orangutan) (Pongo pygmaeus abelii): FTO, Alpha-ketoglutarate-dependent dioxygenase FTO (Q5R7X0; by similarity)
- Rattus norvegicus (Rat): Fto, Alpha-ketoglutarate-dependent dioxygenase FTO (Q2A121; by similarity)
- Xenopus laevis (African clawed frog): fto, Alpha-ketoglutarate-dependent dioxygenase FTO (Q68F54; by similarity)

Literature: PMID:30197295
